MNXR196537: 2,5-diketocamphane 1,2-monooxygenase

Reaction: 4-oxahomoadamantan-5-one (MNXM10232) + FMN (MNXM1364148) + H(+) (MNXM1) + H2O (WATER) = adamantanone (MNXM10588) + FMNH2 (MNXM1107623) + O2 (MNXM735438)
Mass and charge balanced.
Compounds:
- 4-oxahomoadamantan-5-one (MNXM10232; chebi:20462), C10H14O2, charge 0, SMILES O=C1OC2CC3CC(C2)CC1C3
- FMN (MNXM1364148; chebi:58210), C17H18N4O9P, charge -3, SMILES CC1=C(C)C=C2C(=C1)N=C1C(=O)[N-]C(=O)N=C1N2C[C@H](O)[C@H](O)[C@H](O)COP(=O)([O-])[O-]
- H(+) (MNXM1; mnx:PROTON), H, charge 1, SMILES [H+]
- H2O (WATER; mnx:WATER), H2O, charge 0, SMILES [H]O[H]
- adamantanone (MNXM10588; chebi:40611), C10H14O, charge 0, SMILES O=C1C2CC3CC(C2)CC1C3
- FMNH2 (MNXM1107623; chebi:57618), C17H21N4O9P, charge -2, SMILES CC1=C(C)C=C2C(=C1)NC1=C(NC(=O)NC1=O)N2C[C@H](O)[C@H](O)[C@H](O)COP(=O)([O-])[O-]
- O2 (MNXM735438; chebi:15379), O2, charge 0, SMILES O=O
EC numbers: 1.14.14.108 (2,5-diketocamphane 1,2-monooxygenase)

The same reaction in each source database:
- MetaCyc R423-RXN: adamantanone + dioxygen + FMNH2 => 4-oxahomoadamantan-5-one + H2O + FMN + H+
